A KEGG module

[Required orthologs, block by block]
Step 1: complex of ribose transport system substrate-binding protein (rbsB, K10439) + ribose transport system permease protein (rbsC, K10440) + ribose transport system ATP-binding protein (rbsA, K10441) Genes: E. coli rbsB, rbsC, rbsA.

[Logical definition]
K10439+K10440+K10441

The module described above: Ribose transport system
KEGG module M00212
Type: Structural complex Pathway ko02010 Brite ko02000 Comment Stoichiometry: 1:2:1 Substrate: D-Ribose [CPD: C00121 ] Reference module
This entry has been withdrawn from the current release.
